Differentially accumulated proteins in proline biosynthetic and catabolic pathways in taproot of Brassica napus between the beginning (T0) and the end (T1) of vernalization
The Taproot Acts as a Storage Organ During Rapeseed Vernalization. Maxence James, et al. Physiol Plant. 2025 May 20;177(3). PMC12092965, F6

Differentially accumulated proteins in proline biosynthetic and catabolic pathways in taproot of Brassica napus between the beginning (T0) and the end (T1) of vernalization. The blue to red scale is related to the Log2FC of the down‐ and up‐accumulated enzymes (identified by their Uniprot ID), respectively. Amino acids experimentally measured to accumulate and over‐accumulate during vernalization are indicated in hatched and solid green background, respectively. Metabolic pathways were adapted from KEGG database
